# sitaxentan
Type: chemical
Organism: Homo sapiens
Identifier: CHEBI:135736

Targets:
- sitaxentan (chemical) down-regulates the activity of EDNRA by chemical inhibition. PMID 9171878